# thiazoline synthase
EC 6.2.2.3
Class: Ligases > Forming carbon-sulfur bonds > Amide-thiol ligases
Systematic name: [protein]-(L-amino acyl-L-cysteine) cyclodehydratase (2-thiazoline-forming)

## Reaction
- ATP + a [protein]-(L-amino acyl-L-cysteine) = ADP + phosphate + a [protein]-(1S,4R)-2-(C-substituted-aminomethyl)-4-acyl-2-thiazoline

## Substrates
- ATP; [protein]-(L-amino acyl-L-cysteine)

## Products
- ADP; phosphate; [protein]-(1S,4R)-2-(C-substituted-aminomethyl)-4-acyl-2-thiazoline

## Comment
- Requires Mg2+. The enzyme, which participates in the biosynthesis of some ribosomal peptide natural products (RiPPs) such as the trunkamides, converts L-cysteine residues to thiazoline rings. The enzyme requires two domains - a cyclodehydratase domain, known as a YcaO domain, and a substrate recognition domain (RRE domain) that controls the regiospecificity of the enzyme. The RRE domain can either be fused to the YcaO domain or occur as a separate protein; however both domains are required for activity. The enzyme can process multiple L-cysteine residues within the same substrate peptide, and all enzymes characterized so far follow a defined order, starting with the L-cysteine closest to the C-terminus. The reaction involves phosphorylation of the preceding ribosomal peptide backbone amide bond, forming ADP and a phosphorylated intermediate, followed by release of the phosphate group. In some cases the enzyme catalyses a side reaction in which the phosphorylated intermediate reacts with ADP to form AMP and diphosphate. This activity is also catalysed by the related enzyme EC 6.2.2.2, oxazoline synthase. That enzyme differs by having an RRE domain that also recognizes L-serine and L-threonine residues, which are converted to oxazoline and methyloxazoline rings, respectively.

## Orthologs
- oxazoline/thiazoline synthase (patD, lynD, K24411)

## History
- EC 6.2.2.3 created 2020

## References
- McIntosh JA and Schmidt EW. Marine molecular machines: heterocyclization in cyanobactin biosynthesis. Chembiochem 11:1413-21 (2010) PMID:20540059
- McIntosh JA et al. Insights into heterocyclization from two highly similar enzymes. J Am Chem Soc 132:4089-91 (2010) PMID:20210311
- Koehnke J et al. The cyanobactin heterocyclase enzyme: a processive adenylase that operates with a defined order of reaction. Angew Chem Int Ed Engl 52:13991-6 (2013) PMID:24214017
- Koehnke J et al. Structural analysis of leader peptide binding enables leader-free cyanobactin processing. Nat Chem Biol 11:558-563 (2015) PMID:26098679
- Ge Y et al. Insights into the Mechanism of the Cyanobactin Heterocyclase Enzyme. Biochemistry 58:2125-2132 (2019) PMID:30912640
